iECED1_1282: Lipopolysaccharide Biosynthesis Recycling
Organism: Escherichia coli ED1a
2 reactions and 6 genes.

1. Phosphoethanolamine lipid IVa transport via vector periplasm to extracellular (ENLIPIDAt1ex)
   Periplasmic lipid A binding protein + 1' Phosphoethanolamin lipidIVa => 1' Phosphoethanolamin lipidIVa  (periplasm)
   Genes: (lptB [ECED1_3859] and yjgP [ECED1_5114] and yjgQ [ECED1_5115]) or (lptB [ECED1_3859] and yjgP [ECED1_5114] and yjgQ [ECED1_5115] and yrbK [ECED1_3857])

2. Phosphoethanolamine lipid IVa transport via vector periplasm to extracellular (ENLIPIDAt2ex)
   1' Phosphoethanolamin lipidIVa [periplasm] => Periplasmic lipid A binding protein [periplasm] + 1' Phosphoethanolamin lipidIVa [extracellular space]
   Genes: imp [ECED1_0055] and rlpB [ECED1_0638]